EC 3.1.4.1: phosphodiesterase I (BRENDA) (part 2 of 11)
Reaction: [nucleotide]n + H2O = [nucleotide]m + Nucleotide

Reaction and mechanism:
- [nucleotide]n + H2O = [nucleotide]m + nucleotide (PC-1, enzymic activities and regulation of PC-1); Rattus norvegicus [Uriarte 1995]
- [nucleotide]n + H2O = [nucleotide]m + nucleotide (active site residue is threonine); Bos taurus [Culp 1985]
- [nucleotide]n + H2O = [nucleotide]m + nucleotide (catalytic mechanism, the enzyme has a unique catalytic cycle, structure-function analysis overview); Mus musculus, Rattus norvegicus, Canis lupus familiaris, Gallus gallus, Drosophila melanogaster [Comeaux 2014]
- [nucleotide]n + H2O = [nucleotide]m + nucleotide (catalytic mechanism, the enzyme has a unique catalytic cycle, structure-function analysis overview. The enzyme's N-terminal catalytic His182 functions as a nucleophile (Hisnuc) to attack the 3'-phospho-tyrosyl linkage. This results in dissociation of the tyrosine (and by extension Topo1) from the DNA end and the formation of a enzyme-DNA covalent reaction intermediate via a 3'-phospho-histidyl linkage); Saccharomyces cerevisiae [Comeaux 2014]
- [nucleotide]n + H2O = [nucleotide]m + nucleotide (catalytic mechanism, the enzyme has a unique catalytic cycle, structure-function analysis overview. The enzyme's N-terminal catalytic His263 functions as a nucleophile (Hisnuc) to attack the 3'-phospho-tyrosyl linkage. This results in dissociation of the tyrosine (and by extension Topo1) from the DNA end and the formation of a enzyme-DNA covalent reaction intermediate via a 3'-phospho-histidyl linkage); Homo sapiens [Comeaux 2014]
- [nucleotide]n + H2O = [nucleotide]m + nucleotide (enzyme is an exonuclease which needs a free end of an oligonucleotide chain for activity); Beta vulgaris [Lerch 1972]
- [nucleotide]n + H2O = [nucleotide]m + nucleotide (mechanism); Bos taurus [Culp 1985, Kelly 1977]
- [nucleotide]n + H2O = [nucleotide]m + nucleotide (mechanism, overview); Mammalia [Bollen 2000]
- [nucleotide]n + H2O = [nucleotide]m + nucleotide (mechanism, transition state); synthetic construct [Takebayashi 2004]
- [nucleotide]n + H2O = [nucleotide]m + nucleotide (ping-pong type mechanism, with participation of a covalent enzyme intermediate); Bos taurus [Kelly 1977]
- [nucleotide]n + H2O = [nucleotide]m + nucleotide (the enzyme may be able to recognize nucleoside 5'-monophosphates in the substrates and nick them even if the phosphodiester bonds are closed covalently, although the mode of action of this enzyme on oligo- or polynucleotides is typically exonucleolytic); Homo sapiens [Ito 1987]

Natural substrates and products:
- AtTDP has Tyr-phosphodiesterase activity for the topoisomerase-DNA complex; Arabidopsis thaliana [Lee 2010]
- NPP1 exhibits hydrolytic activity toward ADP-glucose and plastid-targeting ability; Oryza sativa [Kaneko 2011]
- PC-1 plays a major role in bone and cartilage metabolism by producing diphosphate; Homo sapiens [Goldfine 2008]
- PC-1, PC-1 may take part in purine uptake for metabolic needs of cells; Mus musculus, Homo sapiens [Belli 1993, Belli 1994]
- PC-1, nucleotide pyrophosphatase/alkaline phosphodiesterase I, may have a role in the regulation of N-linked glycosylation, it may regulate the availability of nucleotide sugar precusors at the site of oligosaccharide synthesis; Mus musculus, Mus musculus BALB/c [Rebbe 1991]
- PC-1, plasma-membrane-associated enzyme with nucleotide pyrophosphatase/phosphodiesterase I activity is probably involved in the clearance of extracellular nucleotides such as ATP and diadenosine polyphosphates; Rattus norvegicus [Uriarte 1995]
- SMPDL3A is a functional metallophosphoesterase, and despite having no detectable activity towards sphingomyelin, possesses a nucleotide phosphodiesterase activity, particularly strongly against nucleotide triphosphates; Homo sapiens [Traini 2014]
- enzyme may be involved in nucleotides metabolism in human plasma; Homo sapiens [Sakura 1998]
- enzyme might function as a modulating factor of platelet aggregation; Homo sapiens [Luthje 1985]
- implication of enzyme in intra- and extracellular processes, overview; Mammalia [Bollen 2000]
- isoform NPP1 is involved in cleavage of extracellular diadenosine polyphosphates in brain; Rattus norvegicus [Asensio 2007]
- phosphodiesterase activity results in the cleavage of nucleotides from nucleic acids and thus may be involved in catabolism of extracellular DNA. Essential function may be to hydrolyze polyribo- and polydeoxyribonucleotides. The enzyme may be important in cell differentiation during carcinogenesis; Rattus norvegicus [Stefanovic 1995]
- substrates are protein-DNA adducts, such as camptothecin stabilized Topo1-DNA adducts, and modified nucleotides, including oxidized nucleotides and chain terminating nucleoside analogues; Mus musculus, Rattus norvegicus, Canis lupus familiaris, Gallus gallus, Drosophila melanogaster [Comeaux 2014]
- substrates are protein-DNA adducts, such as camptothecin stabilized Topo1-DNA adducts, and modified nucleotides, including oxidized nucleotides and chain terminating nucleoside analogues, substrates vary in size and complexity; Saccharomyces cerevisiae, Homo sapiens, Saccharomyces cerevisiae ATCC 204508 [Comeaux 2014]
- the enzyme catalyzes the hydrolysis of 3' phosphotyrosyl linkers and other 3'-end blocking lesions. When Top1 nicks double-stranded DNA, a covalent cleavage complex is formed that can be repaired by the enzyme, the mechanism involves the following steps: first, as Lys265 and Lys495 residues in the catalytic site coordinate the oxygen atoms of the phosphate group, His263 attacks the phosphorus atom linked to the oxygen of the Top1 catalytic residue, Tyr723, at the 3' end of DNA. Second, the TDP1-DNA covalent intermediate formed is hydrolyzed by a His493-activated water molecule, leading to the generation of a DNA product with a 3' phosphate; Homo sapiens [Lv 2014]
- the enzyme cleaves the 3'-diester bond between tyrosine and DNA as well as removes other lesions, producing a 3'-phosphate that can be removed by polynucleotide kinase/phosphatase; Homo sapiens [Zakharenko 2015]
- the enzyme cleaves the apurinic/apyrimidinic site in DNA by hydrolysis of the phosphodiester bond between the substituent and 5' adjacent phosphate. The product of enzyme cleavage in the case of the apurinic/apyrimidinic site is unstable and is hydrolyzed with the formation of 3'- and 5'-margin phosphates. The following repair demands the ordered action of polynucleotide kinase phosphorylase, with XRCC1, DNA polymerase beta, and DNA ligase, mechanism, overview; Homo sapiens [Lebedeva 2013]
- the enzyme hydrolyzes the covalent bond between the tyrosyl residue of topoisomerase 1 and the 3'-phosphate group in DNA. The enzyme is able to initiate the cleavage of internal apurinic/apyrimidinic sites or 3-hydroxy-2-hydroxymethyl tetrahydrofuran in DNA and its subsequent repair; Saccharomyces cerevisiae [Rechkunova 2015]
- the enzyme hydrolyzes the phosphodiester bond between a catalytic tyrosine Tyr723 (human) of topoisomerase 1 and DNA 3'-phosphate; Homo sapiens [Khomenko 2016]
- the enzyme may be important in nucleotide metabolism on the cell surface; Bos taurus [Kanno 1989]
- the physiological function of PDE in plant cell is presumably the degradation of nucleic acids; Hordeum vulgare [Wang 1993]
- tyrosyl-DNA phosphodiesterase 1 catalyses the hydrolysis of phosphodiester linkages between a DNA 3' phosphate and a tyrosine residue as well as a variety of other DNA 3 substituents, the enzyme shows affinity for the substrate increased as the DNA length; Homo sapiens [Interthal 2011]
- tyrosyl-DNA phosphodiesterase 1 catalyzes the hydrolysis of the phosphodiester linkage between the DNA 3'-phosphate and a tyrosine residue as well as a variety of other DNA 30 damaged termini. The enzyme can liberate the 3'-DNA phosphate termini from apurinic/apyrimidinic sites. The enzyme is more active in the cleavage of the apurinic/apyrimidinic sites inside bubble-DNA structure in comparison to ssDNA containing apurinic/apyrimidinic site, it hydrolyzes apurinic/apyrimidinic sites opposite to bulky fluorescein adduct faster than apurinic/apyrimidinic sites located in dsDNA, specificity of the apurinic/apyrimidinic site cleavage activity; Homo sapiens [Lebedeva 2012]
- tyrosyl-DNA phosphodiesterase I specifically catalyzes the hydrolysis of the phosphodiester bond between the catalytic Tyr723 of Top1 and DNA-3'-phosphate, then polynucleotide kinase phosphatase hydrolyzes the resulting 3'-phosphate end and catalyzes the phosphorylation of the 5'-hydroxyl end of the broken DNA strand. This results in a broken DNA strand with termini consisting of a 5'-phosphate and 3'-hydroxyl for DNA repair. DNA polymerase beta replaces the missing DNA segment, and finally DNA ligase III reseals the broken DNA; Homo sapiens [Nguyen 2012]
- unlike isozyme NPP1, isozyme NPP3 exhibits no hydrolytic activity toward ADP-glucose and no plastid-targeting ability; Oryza sativa [Kaneko 2011]
- 3'-phosphohistidyl-linked tyrosyl-DNA phosphodiesterase I-DNA complex + H2O -> ? (tyrosyl-DNA phosphodiesterase I hydrolyzes the 3'phospho-histidyl bond formed between tyrosyl-DNA phosphodiesterase I and DNA); Homo sapiens [Cuya 2016]
- 3'-phosphotyrosyl-linked topoisomerase I-DNA complex + H2O -> ? (tyrosyl-DNA phosphodiesterase I hydrolyzes the 3'phospho-tyrosyl bond formed between DNA topoisomerase I and DNA); Homo sapiens [Cuya 2016]
- 5'-phosphotyrosyl-linked topoisomerase II-DNA complex + H2O -> ? (tyrosyl-DNA phosphodiesterase I hydrolyzes the 5'phospho-tyrosyl bond formed between DNA topoisomerase II and DNA); Homo sapiens [Cuya 2016]
- ATP + H2O -> AMP + diphosphate; Homo sapiens [Patel 2009]
- diadenosine polyphosphate + H2O -> AMP + adenosine polyphosphate-1 (phosphodiesterase can be considered as a catabolic enzyme); Lupinus luteus, Homo sapiens [Jakubowski 1983, Luthje 1985]

Substrates and products:
- PMH hydrolyses phosphonate monoesters and phosphate diesters with similar efficiency; Rhizobium leguminosarum [Jonas 2008]
- SMPDL3A is not an acid sphingomyelinase, but unexpectedly is active against nucleotide diphosphate and triphosphate substrates at acidic and neutral pH; Homo sapiens [Traini 2014]
- Tdp1 activity on DNA substrate with 3'-dRP moiety in the single strand break. The 15-mer with 3'-dRP is generated by incubating 10 nM AP-DNA with EndoIII, site cleavage activity of tyrosyl-DNA phosphodiesterase 1, overview; Homo sapiens [Lebedeva 2011]
- broad substrate specificity; Physarum polycephalum, Lupinus luteus, Homo sapiens, Avena sativa, Rattus norvegicus [Robinson 1986, Jakubowski 1983, Luthje 1985, Udvardy 1970, Yano 1985, Cameselle 1984]
- efficiency of apurinic/apyrimidinic site hydrolysis catalyzed by the enzyme decreases in the order: dsAP-DNA/bubble > ssAP-DNA > dsAP-DNA/Flu >> dsAP-DNA, the enzyme shows preference for 3'-substituent located on the termini of DNA compared to nicks; Homo sapiens [Lebedeva 2012]
- enzyme does not have a strict base specificity, it does not attack oligonucleotides with a 3'-phosphate terminal; Rattus norvegicus, Avena sativa, Sus scrofa [Futai 1967, Udvardy 1970, Razzell 1963]
- isozymes NPP1 and NPP3 can hydrolyze ATP, as well as inhibitor molecule 4, they also show very low activity with inhibitors 1 and 2, 1-4% compared to the activit with ATP; Homo sapiens [Nadel 2014]
- new definition for PDE I activity which takes into account its ability to hydrolyze several types of substrates; Bos taurus [Hawley 1984]
- no activity with 2',3'-cyclic nucleotides; Avena sativa [Udvardy 1970]
- no activity with UTP and UDP; Rattus norvegicus [Futai 1967]
- no activity with cAMP; Lupinus luteus, Rattus norvegicus [Jakubowski 1983, Cameselle 1984]
- no activity with cyclic nucleotides such as 2',3'-cyclic AMP, 3',5'-cyclic AMP, or 3',5'-cyclic GMP; Flammulina velutipes [Kurosawa 1984]
- no activity with dinucleotides bearing 3'-phosphate; Rattus norvegicus, Sus scrofa [Futai 1967, Razzell 1961b]
- no activity with dinucleotides bearing 3'-phosphate , 2': 3'-cyclic AMP and 3': 5'-cyclic AMP; Aspergillus niger, Lactobacillus acidophilus, Lactobacillus acidophilus R26 [Fujimoto 1977, Sabatini 1969]
- no activity with p-nitrophenylthymidine 3'-phosphate; Bos taurus, Homo sapiens, Sus scrofa, Lactobacillus acidophilus, Lactobacillus acidophilus R26, Rattus norvegicus [Kanno 1989, Ito 1987, Razzell 1961b, Luthje 1985, Kelly 1975, Sabatini 1969, Razzell 1963, Cameselle 1984]
- no activity with the cyclic trimer of deoxythymidine 5'-phosphate and adenosine 3',5'-monophosphate; Beta vulgaris [Lerch 1972]
- overview on substrate specificity; Mammalia [Bollen 2000]
- product of the reaction is a 3'-phosphate and not a 3'-hydroxyl; Leishmania donovani [Banerjee 2010]
- recombinant human enzyme processes 5'-phosphotyrosyl DNA ends when they mimic the 5'-overhangs of topoisomerase II-DNA cleavage complexes and 3'-deoxyribose phosphates generated from hydrolysis of abasic sites; Homo sapiens [Murai 2012]
- study on substrate specificity and structural requirements using synthetic oligonucleotide derivatives suitable for labeling of nucleic acids; Bos taurus, Crotalus atrox [Rosemeyer 2002]
- substrate is 5'-[32P]-labeled single-stranded DNA oligonucleotide containing a 3'-phosphotyrosine (N14Y); Homo sapiens [Conda-Sheridan 2013]
- substrate is a 5'-[32P]-labeled single-stranded DNA oligonucleotide containing a 3' phosphotyrosine (N14Y); Homo sapiens [Lv 2014]
- substrate specificity and structural requirements; Crotalus atrox [Bowman 2001]
- the active site H263 is covalently bound through a phosphoamide bond to the 3' end of DNA moiety of the substrate; Homo sapiens [Fehr 2010]
- the enzyme is able to act as a limited 3'-exonuclease by removing a single RNA or DNA nucleotide from the 3'-end of the DNA, but only if it bears a 3'-hydroxyl-group rather than a 3'-phosphoryl-group. The latter restriction prevents the enzyme from acting as a classic endonuclease to degrade the products of its own catalysis; Homo sapiens [Comeaux 2014]
- the enzyme is also able to effectively cleave non-nucleotide insertions in DNA, decanediol and diethyleneglycol moieties by the same mechanism as in the case of tetrahydrofuran cleavage, it catalyzes the hydrolysis of decanediol- and bis-ethylene glycol-containing DNA even more effectively than tetrahydrofuran-containing DNA particularly in the case of decanediol-containing DNA. Repair of 5'-tetrahydrofuran and other apurinic/apyrimidinic site analogues can be processed by the long-patch base excision repair pathway, overview.The efficiency of enzyme-catalyzed hydrolysis of apurinic/apyrimidinic-site analogues correlates with the DNA helix distortion induced by the substituent; Homo sapiens [Lebedeva 2013]
- (5'-GATCTAAAAGACTT-3')-phosphotyrosine + H2O -> (5'-GATCTAAAAGACTT-3')-phosphate + L-tyrosine; Saccharomyces cerevisiae [Comeaux 2015]
- 10-hydroxydecyl-oligonucleotide + H2O -> ? (different sequences of the oligonucleotides, overview. The enzyme catalyzes the cleavage of the synthetic analogue of the apurinic/apyrimidinic site); Homo sapiens [Lebedeva 2013]
- 2',3'-cAMP + H2O -> ?; Acetivibrio thermocellus [Keppetipola 2007]
- 2-hydroxypropyl-p-nitrophenyl phosphate + H2O -> 2-hydroxypropyl-p-nitrophenol + phosphate; synthetic construct [Takebayashi 2004]
- 2-naphthyl chloromethylphosphonate + H2O -> 2-naphthol + chloromethylphosphonic acid; Bos taurus [Kelly 1977]
- 2-naphthyl methylphosphonate + H2O -> 2-naphthol + methylphosphonic acid; Bos taurus [Kelly 1977]
- 2-naphthyl phenylphosphonate + H2O -> 2-naphthol + benzenephosphonic acid; Bos taurus [Hawley 1983, Kelly 1975, Kelly 1977]
- 3'-O-acetyl-5'-O-[hydroxy(4-nitrophenoxy)phosphoryl]thymidine + H2O -> p-nitrophenol + 3'-O-acetylthymidine 5'-phosphate; Sus scrofa [Razzell 1961b]
- 3'-p-nitrophenylthymidine 3'-phosphate + H2O -> 3'-TMP + p-nitrophenol; Lupinus luteus [Jakubowski 1983]
- 3'-phosphoadenosine 5'-phosphosulfate + H2O -> ?; Rattus norvegicus [Yano 1985]
- 3-hydroxy-2(hydroxymethyl)-tetrahydrofuran-oligonucleotide + H2O -> ? (different sequences of the oligonucleotides, overview. The enzyme catalyzes the cleavage of the synthetic analogue of the apurinic/apyrimidinic site. In the case of tetrahydrofuran, the enzyme generates break with the 5'-tetrahydrofuran and the 3'-phosphate termini; product: the enzyme generates a non-phosphorylated 5'-THF-terminus by the cleavage of 3-hydroxy-2(hydroxymethyl)-tetrahydrofuran-containing DNA); Homo sapiens [Lebedeva 2013]
- 4-methylumbelliferyl phenylphosphonate + H2O -> 4-methylumbelliferone + phenylphosphonic acid; Bos taurus [Hawley 1983, Hawley 1984]
- 4-methylumbelliferyl thymidine 5'-phosphate + H2O -> 4-methylumbelliferone + 5'-TMP; Bos taurus [Hawley 1983, Hawley 1984]
- 4-nitrophenyl deoxythymidine 5'-phosphate + H2O -> 4-nitrophenol + deoxythymidine 5'-phosphate; Flammulina velutipes [Kurosawa 1984]
- 4-nitrophenyl phenyl phosphonate + H2O -> 4-nitrophenol + phenyl phosphonate; Homo sapiens [Khan 2009]
- 4-nitrophenyl phosphate + H2O -> 4-nitrophenol + phosphate; Xanthomonas axonopodis [Lassila 2008]
- 4-nitrophenyl phosphocholine + H2O -> 4-nitrophenol + phosphocholine (secreted recombinant human SMPDL3A hydrolyzes 4-nitrophenyl phosphorylcholine, a synthetic analogue of the phosphorylcholine headgroup of lipids such as sphingomyelin and phosphatidylcholine); Homo sapiens [Traini 2014]
- 4-nitrophenyl phosphorothioate + H2O -> ?; Xanthomonas axonopodis [Lassila 2008]
- 4-nitrophenyl sulfate + H2O -> ?; Xanthomonas axonopodis [Lassila 2008]
- 4-nitrophenyl uridine 5'-phosphate + H2O -> 4-nitrophenol + uridine 5'-phosphate; Rattus norvegicus, Beta vulgaris [Futai 1967, Lerch 1972]
- 5'-(5,6-FAM-aacgtcagggtcttcc-BHQ1)-3' + H2O -> ?; Homo sapiens [Zakharenko 2015, Li-Zhulanov 2018]
- 5'-p-nitrophenyl deoxythymidine 5'-phosphate + H2O -> 5'-dTMP + p-nitrophenol; Homo sapiens, Beta vulgaris, Flammulina velutipes [Ito 1987, Lerch 1972, Kurosawa 1984]
- 5'-p-nitrophenyl deoxythymidine 5'-phosphate + H2O -> 5'-dTMP + p-nitrophenol (nucleotide pyrophosphatase/phosphodiesterase I); Rattus norvegicus [Lopez-Gomez 1998]
- 5'-p-nitrophenyl-2',3'-isopropyl-5'-UMP + H2O -> ?; Rattus norvegicus [Futai 1967]
- 5'-p-nitrophenyladenosine 5'-phosphate + H2O -> 5'-AMP + p-nitrophenol (FS-44: bifunctional enzyme: cyclic-ribonucleotide phosphomutase-5'-phosphodiesterase); Aspergillus niger [Chohnan 1994]
- 5'-p-nitrophenylnucleoside 5'-monophosphate + H2O -> nucleoside 5'-monophosphate + p-nitrophenol; Rattus norvegicus, Aspergillus niger, Beta vulgaris [Futai 1967, Fujimoto 1977, Lerch 1972, Chohnan 1994, Wilson 1975]
- 5'-p-nitrophenyluridine 5'-phosphate + H2O -> 5'-UMP + p-nitrophenol; Rattus norvegicus [Futai 1967]
- 5'-p-nitrophenyluridine 5'-phosphate + H2O -> 5'-UMP + p-nitrophenol (70% as fast as 5'-p-nitrophenylthymidine 5'-phosphate); Sus scrofa [Razzell 1961b]
- adenosine 5'-P1-tetraphospho-P4-5'''-adenosine + H2O -> AMP + ATP; Physarum polycephalum, Lupinus luteus, Homo sapiens, Rattus norvegicus [Robinson 1986, Jakubowski 1983, Luthje 1985, Cameselle 1984]
- adenosine 5'-P1-tetraphospho-P4-5'''-guanosine + H2O -> ?; Physarum polycephalum [Robinson 1986]
- adenosine 5'-phosphosulfate + H2O -> ?; Rattus norvegicus [Yano 1985]
- adenylyl-2',5'-adenosine + H2O -> ? (FS-44: bifunctional enzyme: cyclic-ribonucleotide phosphomutase-5'-phosphodiesterase); Aspergillus niger [Chohnan 1994]
- adenylyl-3',5'-adenosine + H2O -> adenosine + 5'-AMP; Bacillus subtilis [Felicioli 1972]
- adenylyl-3',5'-adenosine + H2O -> adenosine + 5'-AMP (FS-44: bifunctional enzyme: cyclic-ribonucleotide phosphomutase-5'-phosphodiesterase); Aspergillus niger [Chohnan 1994]
- adenylyl-3',5'-cytidine + H2O -> adenosine 3'-phosphate + cytidine (FS-44: bifunctional enzyme: cyclic-ribonucleotide phosphomutase-5'-phosphodiesterase); Aspergillus niger [Chohnan 1994]
- adenylyl-3',5'-uridine + H2O -> 5'-UMP + adenosine; Flammulina velutipes [Kurosawa 1984]
- adenylyl-3',5'-uridine + H2O -> ? (FS-44: bifunctional enzyme: cyclic-ribonucleotide phosphomutase-5'-phosphodiesterase); Aspergillus niger [Chohnan 1994]
- ADP + H2O -> AMP + phosphate; Homo sapiens, Physarum polycephalum, Lupinus luteus, Aspergillus niger, Beta vulgaris, Sus scrofa [Ito 1987, Robinson 1986, Jakubowski 1983, Fujimoto 1977, Lerch 1972, Razzell 1963]
- ADP + H2O -> AMP + phosphate (ADPase activity, hydrolysis of ADP by human plasma PDEase acts as an inhibitor of platelet aggregation); Homo sapiens [Sakura 1998]
- ADP + H2O -> AMP + phosphate (PC-1); Mus musculus, Homo sapiens [Belli 1993, Belli 1994]
- ADP + H2O -> AMP + phosphate (pyrophosphatase activity); Daucus carota [Harvey 1970]
- ADP + H2O -> AMP + phosphate (slowly); Sus scrofa, Bos taurus [Razzell 1961b, Kelly 1977]
- ADP-ribose + H2O -> 5'-AMP + ribosyl monophosphate; Flammulina velutipes [Kurosawa 1984]
- ADP-ribose + H2O -> ?; Homo sapiens [Picher 2000]
- ApA + H2O -> 5'-AMP + adenosine; Lactobacillus acidophilus, Flammulina velutipes [Sabatini 1969, Kurosawa 1984]
- ApC + H2O -> 5'-CMP + adenosine; Lactobacillus acidophilus [Sabatini 1969]
- ApG + H2O -> 5'-GMP + adenosine; Lactobacillus acidophilus [Sabatini 1969]
- ATP + H2O -> 5'-AMP + diphosphate; Homo sapiens, Physarum polycephalum, Lupinus luteus, Beta vulgaris, Sus scrofa, Rattus norvegicus, Xanthomonas axonopodis [Ito 1987, Robinson 1986, Jakubowski 1983, Lerch 1972, Luthje 1985, Razzell 1963, Yano 1985, Lassila 2008]
- ATP + H2O -> 5'-AMP + diphosphate (PC-1); Mus musculus, Homo sapiens [Belli 1993, Belli 1994]
- ATP + H2O -> 5'-AMP + diphosphate (PC-1; product: PC-1); Rattus norvegicus [Uriarte 1995]
- ATP + H2O -> 5'-AMP + diphosphate (calf); Bos taurus [Kelly 1975]
- ATP + H2O -> 5'-AMP + diphosphate (pyrophosphatase activity); Daucus carota [Harvey 1970]
- ATP + H2O -> 5'-AMP + diphosphate (slowly); Sus scrofa, Bos taurus [Razzell 1961b, Kelly 1977]
- bis(4-methylumbelliferyl) phosphate + H2O -> ?; Bos taurus [Hawley 1984]
- bis(4-nitrophenyl) phosphate + H2O -> 4-nitrophenyl phosphate + 4-nitrophenol; Bothrops atrox [Khan 2009]

References:
[Futai 1967] Futai, M.; Mizuno, D. A new phosphodiesterase forming nucleoside 5'-monophosphate from rat liver. Its partial purification and substrate specificity for nicotinamide adenine dinucleotide and oligonucleotides (1967), J. Biol. Chem., 242, 5301-5307.
[Sakura 1998] Sakura, H.; Nagashima, S.; Nakashima, A.; Maeda, M. Characterization of fetal serum 5'-nucleotide phosphodiesterase: A novel function as a platelet aggregation inhibitor in fetal circulation (1998), Thromb. Res., 91, 83-89.
[Kanno 1989] Kanno, C.; Ohmura, Y.; Yanagisawa, H. Comparative study of the enzymatic properties of phosphodiesterases I from the plasma membrane of lactating bovine mammary gland and bovine milk fat globule membrane (1989), Agric. Biol. Chem., 53, 607-613.
[Ito 1987] Ito, K.; Yamamoto, T.; Minamiura, N. Phosphodiesterase I in human urine: purification and characterization of the enzyme (1987), J. Biochem., 102, 359-367.
[Robinson 1986] Robinson, A.K.; Barnes, L.D. Three diadenosine 5',5'''-P1,P4-tetraphosphate hydrolytic enzymes from Physarum polycephalum with differential effects by calcium: a specific dinucleoside polyphosphate pyrophosphohydrolase, a nucleotide pyrophosphatase, and a phosphodiesterase (1986), Arch. Biochem. Biophys., 248, 502-515.
[Jakubowski 1983] Jakubowski, H.; Guranowski, A. Enzymes hydrolyzing ApppA and/or AppppA in higher plants. Purification and some properties of diadenosine triphosphatase, diadenosine tetraphosphatase, and phosphodiesterase from yellow lupin (Lupinus luteus) seeds (1983), J. Biol. Chem., 258, 9982-9989.
[Fujimoto 1977] Fujimoto, M.; Fujiyama, K.; Midorikawa, Y.; Fujishima, T.; Kuninaka, A.; Yoshino, H. Properties of 5'-phosphodiesterase from Aspergillus niger (1977), Agric. Biol. Chem., 41, 737-744.
[Felicioli 1972] Felicioli, R.A.; Ipata, P.L.; Senesi, S.; Falcone, G. Characterization of the specificity of intracellular phosphodiesterases in Bacillus subtilis (1972), Biochim. Biophys. Acta, 276, 584-587.
[Lerch 1972] Lerch, B.; Wolf, G. Isolation of phosphodiesterase from sugar beet leaves (1972), Biochim. Biophys. Acta, 258, 206-218.
[Harvey 1970] Harvey, C.L.; Olson, K.C.; Wright, R. Further purification and properties of phosphodiesterase from the carrot (1970), Biochemistry, 9, 921-925.
[Razzell 1961b] Razzell, W.E. Partial purification and properties of phosphodiesterase I from hog kidney (1961), J. Biol. Chem., 236, 3031-3036.
[Hawley 1983] Hawley, D.M.; Crisp, M.; Hodes, M.E. The synthesis of 4-methylumbelliferyl phenylphosphonate and its use in an improved method for the zymogram analysis of phosphodiesterase I (1983), Anal. Biochem., 129, 522-528.
[Hawley 1984] Hawley, D.M.; Schulz, A.R.; Hodes, M.E. A comparative kinetic analysis of six substrates widely used for the detection and quantitation of phosphodiesterase I (1984), Enzyme, 32, 105-109.
[Wang 1993] Wang, A.Y.; Juang, R.H.; Chang, C.T.; Sung, H.Y. Purification and characterization of 5'-phosphodiesterase from barley rootlets (1993), Biochem. Mol. Biol. Int., 29, 1095-1102.
[Chohnan 1994] Chohnan, S.; Nagata, T.; Midorikawa, Y. Purification and characterization of a novel bifunctional enzyme, cyclic-ribonucleotide phosphomutase-5'-phosphodiesterase, from Aspergillus niger (1994), Biosci. Biotechnol. Biochem., 58, 250-255.
[Belli 1993] Belli, S.I.; van Driel, I.R.; Goding, J.W. Identification and characterization of a soluble form of the plasma cell membrane glycoprotein PC-1 (5'-nucleotide phosphodiesterase) (1993), Eur. J. Biochem., 217, 421-428.
[Belli 1994] Belli, S.I.; Goding, J.W. Biochemical characterization of human PC-1, an enzyme possessing alkaline phosphodiesterase I and nucleotide pyrophosphatase activities (1994), Eur. J. Biochem., 226, 433-443.
[Lopez-Gomez 1998] Lopez-Gomez, J.; Costas, M.J.; Meireles Ribeiro, J.; Fernandez, A.; Romero, A.; Avalos, M.; Cameselle, J.C. Glycine-enhanced inhibition of rat liver nucleotide pyrophosphatase/phosphodiesterase-I by EDTA: a full account of the reported inhibition by commercial preparations of acidic fibroblast growth factor (FGF-1) (1998), FEBS Lett., 421, 77-79.
[Uriarte 1995] Uriarte, M.; Stalmans, W.; Hickman, S.; Bollen, M. Regulation of purified hepatic PC-1 (phosphodiesterase-I/nucleotide pyrophosphatase) by threonine auto(de)phosphorylation and by binding of acidic fibroblast growth factor (1995), Biochem. J., 306, 271-277.
[Stefanovic 1995] Stefanovic, V.; Vlahovic, P.; Ardaillou, R. Characterization and control of expression of cell surface alkaline phosphodiesterase I activity in rat mesangial glomerular cells (1995), Renal Physiol. Biochem., 18, 12-20.
[Rebbe 1991] Rebbe, N.F.; Tong, B.D.; Finley, E.M.; Hickman, S. Identification of nucleotide pyrophosphatase/alkaline phosphodiesterase I activity associated with the mouse plasma cell differentiation antigen PC-1 (1991), Proc. Natl. Acad. Sci. USA, 88, 5192-5196.
[Luthje 1985] Luthje, J.; Ogilvie, A. Catabolism of Ap3A and Ap4A in human plasma. Purification and characterization of a glycoprotein complex with 5'-nucleotide phosphodiesterase activity (1985), Eur. J. Biochem., 149, 119-127.
[Culp 1985] Culp, J.S.; Blytt, H.J.; Hermodson, M.; Butler, L.G. Amino acid sequence of the active site peptide of bovine intestinal 5'-nucleotide phosphodiesterase and identification of the active site residue as threonine (1985), J. Biol. Chem., 260, 8320-8324.
[Kelly 1975] Kelly, S.J.; Dardinger, D.E.; Butler, L.G. Hydrolysis of phosphonate esters catalyzed by 5'nucleotide phosphodiesterase (1975), Biochemistry, 14, 4983-4988.
[Kelly 1977] Kelly, S.J.; Butler, L.G. Enzymic hydrolysis of phosphonate esters. Reaction mechanism of intestinal 5'-nucleotide phosphodiesterase (1977), Biochemistry, 16, 1102-1104.
[Udvardy 1970] Udvardy, J.; Marre, E.; Farkas, G.L. Purification and properties of a phosphodiesterase from Avena leaf tissues (1970), Biochim. Biophys. Acta, 206, 392-403.
[Sabatini 1969] Sabatini, Z.J.; Hotchkiss, R.D. Preparation of an exonuclease from Lactobacillus which releases 5'-mononucleotides from polynucleotides (1969), Biochemistry, 8, 4831-4837.
[Razzell 1963] Razzell, W.E. Phosphodiesterases (1963), Methods Enzymol., 6, 236-258.
[Yano 1985] Yano, T.; Funakoshi, I.; Yamashina, I. Purification and properties of nucleotide pyrophosphatase from human placenta (1985), J. Biochem., 98, 1097-1107.
[Wilson 1975] Wilson, C.M. Plant nucleases (1975), Annu. Rev. Plant Physiol., 26, 187-208.
[Kurosawa 1984] Kurosawa, S.i.; Hayashi, M.; Ishizawa, H. Purification and properties of alkaline phosphodiesterase from the fruit body of Flammulina velutipes (1984), Agric. Biol. Chem., 48, 299-305.
[Cameselle 1984] Cameselle, J.C.; Costas, M.J.; Sillero, M.A.G.; Sillero, A. Two low Km hydrolytic activities on dinucleoside 5',5'''-P1,P4-tetraphosphates in rat liver. Characterization as the specific dinucleoside tetraphosphatase and a phosphodiesterase-I-like enzyme (1984), J. Biol. Chem., 259, 2879-2885.
[Picher 2000] Picher, M.; Boucher, R.C. Biochemical evidence for an ecto alkaline phosphodiesterase I in human airways (2000), Am. J. Respir. Cell Mol. Biol., 23, 255-261.
[Rosemeyer 2002] Rosemeyer, H.; Ramzaeva, N.; Becker, E.M.; Feiling, E.; Seela, F. Oligonucleotides incorporating 7-(aminoalkynyl)-7-deaza-2'-deoxyguanosines: duplex stability and phosphodiester hydrolysis by exonucleases (2002), Bioconjug. Chem., 13, 1274-1285.
[Takebayashi 2004] Takebayashi, S.; Ikeda, M.; Takeuchi, M.; Shinkai, S. Metal ion induced allosteric transition in the catalytic activity of an artificial phosphodiesterase (2004), Chem. Commun. (Camb.), 2004, 420-421.
[Bollen 2000] Bollen, M.; Gijsbers, R.; Ceulemans, H.; Stalmans, W.; Stefan, C. Nucleotide pyrophosphatases/phosphodiesterases on the move (2000), Crit. Rev. Biochem. Mol. Biol., 35, 393-432.
[Bowman 2001] Bowman, K.J.; Pla, R.L.; Guichard, Y.; Farmer, P.B.; Jones, G.D. Evaluation of phosphodiesterase I-based protocols for the detection of multiply damaged sites in DNA: the detection of abasic, oxidative and alkylative tandem damage in DNA oligonucleotides (2001), Nucleic Acids Res., 29, E101.
[Asensio 2007] Asensio, A.C.; Rodriguez-Ferrer, C.R.; Castaneyra-Perdomo, A.; Oaknin, S.; Rotllan, P. Biochemical analysis of ecto-nucleotide pyrophosphatase phosphodiesterase activity in brain membranes indicates involvement of NPP1 isoenzyme in extracellular hydrolysis of diadenosine polyphosphates in central nervous system (2007), Neurochem. Int., 50, 581-590.
[Keppetipola 2007] Keppetipola, N.; Shuman, S. Characterization of the 2,3 cyclic phosphodiesterase activities of Clostridium thermocellum polynucleotide kinase-phosphatase and bacteriophage lambda phosphatase (2007), Nucleic Acids Res., 35, 7721-7732.
[Lassila 2008] Lassila, J.K.; Herschlag, D. Promiscuous sulfatase activity and thio-effects in a phosphodiesterase of the alkaline phosphatase superfamily (2008), Biochemistry, 47, 12853-12859.
[Goldfine 2008] Goldfine, I.D.; Maddux, B.A.; Youngren, J.F.; Reaven, G.; Accili, D.; Trischitta, V.; Vigneri, R.; Frittitta, L. The role of membrane glycoprotein plasma cell antigen 1/ectonucleotide pyrophosphatase phosphodiesterase 1 in the pathogenesis of insulin resistance and related abnormalities (2008), Endocr. Rev., 29, 62-75.
[Jonas 2008] Jonas, S.; van Loo, B.; Hyvoenen, M.; Hollfelder, F. A new member of the alkaline phosphatase superfamily with a formylglycine nucleophile: structural and kinetic characterisation of a phosphonate monoester hydrolase/phosphodiesterase from Rhizobium leguminosarum (2008), J. Mol. Biol., 384, 120-136.
[Patel 2009] Patel, S.D.; Habeski, W.M.; Cheng, A.C.; de la Cruz, E.; Loh, C.; Kablaoui, N.M. Quinazolin-4-piperidin-4-methyl sulfamide PC-1 inhibitors: alleviating hERG interactions through structure based design (2009), Bioorg. Med. Chem. Lett., 19, 3339-3343.
[Khan 2009] Khan, K.M.; Fatima, N.; Rasheed, M.; Jalil, S.; Ambreen, N.; Perveen, S.; Choudhary, M.I. 1,3,4-Oxadiazole-2(3H)-thione and its analogues: a new class of non-competitive nucleotide pyrophosphatases/phosphodiesterases 1 inhibitors (2009), Bioorg. Med. Chem., 17, 7816-7822.
[Interthal 2011] Interthal, H.; Champoux, J.J. Effects of DNA and protein size on substrate cleavage by human tyrosyl-DNA phosphodiesterase 1 (2011), Biochem. J., 436, 559-566.
[Lebedeva 2011] Lebedeva, N.A.; Rechkunova, N.I.; Lavrik, O.I. AP-site cleavage activity of tyrosyl-DNA phosphodiesterase 1 (2011), FEBS Lett., 585, 683-686.
[Banerjee 2010] Banerjee, B.; Roy, A.; Sen, N.; Majumder, H.K. A tyrosyl DNA phosphodiesterase 1 from kinetoplastid parasite Leishmania donovani (LdTdp1) capable of removing topo I-DNA covalent complexes (2010), Mol. Microbiol., 78, 119-137.
[Fehr 2010] Fehr, M.; Baechler, S.; Kropat, C.; Mielke, C.; Boege, F.; Pahlke, G.; Marko, D. Repair of DNA damage induced by the mycotoxin alternariol involves tyrosyl-DNA phosphodiesterase 1 (2010), Mycotoxin Res., 26, 247-256.
[Kaneko 2011] Kaneko, K.; Yamada, C.; Yanagida, A.; Koshu, T.; Umezawa, Y.; Itoh, K.; Hori, H.; Mitsui, T. Differential localizations and functions of rice nucleotide pyrophosphatase/phosphodiesterase isozymes 1 and 3 (2011), Plant Biotechnol., 28, 69-76.
[Lee 2010] Lee, S.Y.; Kim, H.; Hwang, H.J.; Jeong, Y.M.; Na, S.H.; Woo, J.C.; Kim, S.G. Identification of tyrosyl-DNA phosphodiesterase as a novel DNA damage repair enzyme in Arabidopsis (2010), Plant Physiol., 154, 1460-1469.
[Conda-Sheridan 2013] Conda-Sheridan, M.; Reddy, P.V.; Morrell, A.; Cobb, B.T.; Marchand, C.; Agama, K.; Chergui, A.; Renaud, A.; Stephen, A.G.; Bindu, L.K.; Pommier, Y.; Cushman, M. Synthesis and biological evaluation of indenoisoquinolines that inhibit both tyrosyl-DNA phosphodiesterase I (Tdp1) and topoisomerase I (Top1) (2013), J. Med. Chem., 56, 182-200.
[Lebedeva 2012] Lebedeva, N.A.; Rechkunova, N.I.; El-Khamisy, S.F.; Lavrik, O.I. Tyrosyl-DNA phosphodiesterase 1 initiates repair of apurinic/apyrimidinic sites (2012), Biochimie, 94, 1749-1753.
[Lebedeva 2013] Lebedeva, N.A.; Rechkunova, N.I.; Ishchenko, A.A.; Saparbaev, M.; Lavrik, O.I. The mechanism of human tyrosyl-DNA phosphodiesterase 1 in the cleavage of AP site and its synthetic analogs (2013), DNA Repair, 12, 1037-1042.
[Comeaux 2014] Comeaux, E.Q.; van Waardenburg, R.C. Tyrosyl-DNA phosphodiesterase I resolves both naturally and chemically induced DNA adducts and its potential as a therapeutic target (2014), Drug Metab. Rev., 46, 494-507.
[Murai 2012] Murai, J.; Huang, S.Y.; Das, B.B.; Dexheimer, T.S.; Takeda, S.; Pommier, Y. Tyrosyl-DNA phosphodiesterase 1 (TDP1) repairs DNA damage induced by topoisomerases I and II and base alkylation in vertebrate cells (2012), J. Biol. Chem., 287, 12848-12857.
[Traini 2014] Traini, M.; Quinn, C.M.; Sandoval, C.; Johansson, E.; Schroder, K.; Kockx, M.; Meikle, P.J.; Jessup, W.; Kritharides, L. Sphingomyelin phosphodiesterase-like 3A (SMPDL3A) is a novel nucleotide phosphodiesterase regulated by cholesterol in human macrophages (2014), J. Biol. Chem., 289, 32895-32913.
[Nguyen 2012] Nguyen, T.X.; Morrell, A.; Conda-Sheridan, M.; Marchand, C.; Agama, K.; Bermingham, A.; Bermingam, A.; Stephen, A.G.; Chergui, A.; Naumova, A.; Fisher, R.; OKeefe, B.R.; Pommier, Y.; Cushman, M. Synthesis and biological evaluation of the first dual tyrosyl-DNA phosphodiesterase I (Tdp1)-topoisomerase I (Top1) inhibitors (2012), J. Med. Chem., 55, 4457-4478.
[Lv 2014] Lv, P.C.; Agama, K.; Marchand, C.; Pommier, Y.; Cushman, M. Design, synthesis, and biological evaluation of O-2-modified indenoisoquinolines as dual topoisomerase I-tyrosyl-DNA phosphodiesterase I inhibitors (2014), J. Med. Chem., 57, 4324-4336.
[Nadel 2014] Nadel, Y.; Lecka, J.; Gilad, Y.; Ben-David, G.; Foerster, D.; Reiser, G.; Kenigsberg, S.; Camden, J.; Weisman, G.A.; Senderowitz, H.; Sevigny, J.; Fischer, B. Highly potent and selective ectonucleotide pyrophosphatase/phosphodiesterase I inhibitors based on an adenosine 5-(alpha or gamma)-thio-(alpha,beta- or beta,gamma)-methylenetriphosphate scaffold (2014), J. Med. Chem., 57, 4677-4691.
[Zakharenko 2015] Zakharenko, A.; Khomenko, T.; Zhukova, S.; Koval, O.; Zakharova, O.; Anarbaev, R.; Lebedeva, N.; Korchagina, D.; Komarova, N.; Vasiliev, V.; Reynisson, J.; Volcho, K.; Salakhutdinov, N.; Lavrik, O. Synthesis and biological evaluation of novel tyrosyl-DNA phosphodiesterase 1 inhibitors with a benzopentathiepine moiety (2015), Bioorg. Med. Chem., 23, 2044-2052 .
[Khomenko 2016] Khomenko, T.; Zakharenko, A.; Odarchenko, T.; Arabshahi, H.J.; Sannikova, V.; Zakharova, O.; Korchagina, D.; Reynisson, J.; Volcho, K.; Salakhutdinov, N.; Lavrik, O. New inhibitors of tyrosyl-DNA phosphodiesterase I (Tdp 1) combining 7-hydroxycoumarin and monoterpenoid moieties (2016), Bioorg. Med. Chem., 24, 5573-5581 .
[Comeaux 2015] Comeaux, E.Q.; Cuya, S.M.; Kojima, K.; Jafari, N.; Wanzeck, K.C.; Mobley, J.A.; Bjornsti, M.A.; van Waardenburg, R.C. Tyrosyl-DNA phosphodiesterase I catalytic mutants reveal an alternative nucleophile that can catalyze substrate cleavage (2015), J. Biol. Chem., 290, 6203-6214 .
[Li-Zhulanov 2018] Li-Zhulanov, N.S.; Zakharenko, A.L.; Chepanova, A.A.; Patel, J.; Zafar, A.; Volcho, K.P.; Salakhutdinov, N.F.; Reynisson, J.; Leung, I.K.H.; Lavrik, O.I. A novel class of tyrosyl-DNA phosphodiesterase 1 inhibitors that contains the octahydro-2H-chromen-4-ol scaffold (2018), Molecules, 23, E2468 .
[Cuya 2016] Cuya, S.M.; Comeaux, E.Q.; Wanzeck, K.; Yoon, K.J.; van Waardenburg, R.C. Dysregulated human tyrosyl-DNA phosphodiesterase I acts as cellular toxin (2016), Oncotarget, 7, 86660-86674 .
[Rechkunova 2015] Rechkunova, N.; Lebedeva, N.; Lavrik, O. Tyrosyl-DNA phosphodiesterase 1 is a new player in repair of apurinic/apyrimidinic sites (2015), Russ. J. Bioorg. Chem., 41, 474-480 .